RAS-RAF pathway and immunohistochemical staining of colorectal cancer specimens with BRAF V600E mutation specific monoclonal antibody
Toward a Molecular Classification of Colorectal Cancer: The Role of BRAF. Alexandra Thiel, et al. Front Oncol. 2013;3:281. PMC3828559, Figure 1

RAS-RAF pathway and immunohistochemical staining of colorectal cancer specimens with BRAF V600E mutation specific monoclonal antibody. (A) Strong immunopositivity in cancer cells with a BRAF V600E mutation. (B) No staining of cancer cells in a specimen without BRAF V600E mutation. Original magnifications are 200×. (C) Schematic RAS-RAF pathway (orange boxes) and inhibitors of components of this pathway (blue boxes). Arrows indicate an activation process, and blocked arrows an inhibition process.

Possible Homo sapiens genes, matched automatically to the figure's text: EGFR, KRAS, BRAF
